MNXR194089: limonene dehydrogenase

Reaction: AH2 + (4S)-perillyl alcohol = (4S)-limonene + A + H2O
Not balanced or not checked.
EC numbers: 1.17.99.8 (limonene dehydrogenase)

The same reaction in each source database:
- Rhea 62564: (4S)-limonene + A + H2O = (4S)-perillyl alcohol + AH2
